A biochemical reaction

Equation
S-Adenosyl-L-methionine + Phosphatidylethanolamine <=> S-Adenosyl-L-homocysteine + Phosphatidyl-N-methylethanolamine

Compounds
  S-Adenosyl-L-methionine (C00019, C15H22N6O5S)
  S-Adenosyl-L-homocysteine (C00021, C14H20N6O5S)
  Phosphatidylethanolamine (C00350, C7H12NO8PR2)
  Phosphatidyl-N-methylethanolamine (C01241, C8H14NO8PR2)

Substrate-product pairs
  S-Adenosyl-L-methionine / S-Adenosyl-L-homocysteine (RC00003)
  Phosphatidylethanolamine / Phosphatidyl-N-methylethanolamine (RC00060)

Pathways
  Glycerophospholipid metabolism (map00564)
  Metabolic pathways (map01100)
  Biosynthesis of secondary metabolites (map01110)

Modules
  Phosphatidylcholine (PC) biosynthesis, PE => PC (M00091)

The reaction described above: S-adenosyl-L-methionine:phosphatidylethanolamine N-methyltransferase
KEGG reaction R02056

Enzymes
  phosphatidylethanolamine N-methyltransferase (EC 2.1.1.17)

Orthologs
  phosphatidylethanolamine/phosphatidyl-N-methylethanolamine N-methyltransferase (PEMT, K00551): human PEMT; budding yeast OPI3
  phosphatidylethanolamine/phosphatidyl-N-methylethanolamine N-methyltransferase (pmtA, K00570)
  phosphatidylethanolamine N-methyltransferase (CHO2, K16369): budding yeast CHO2

Cross-references
  RHEA: 11167
